KCNA7 (Homo sapiens): relations recorded in HumanCyc
The pairs below are inferred automatically from reactions and complexes. Any citations are for those, not for the pair itself.

KCNA7 catalyses a step that follows the step catalysed by ATP1A1 [PMID 2430951, 2477373, 2559024, 2838329, 8798450, 8918259 and 64 more]; ATP1A2 [PMID 2430951, 2477373, 2559024, 2838329, 8798450, 8918259 and 64 more]; ATP1A3 [PMID 2430951, 2477373, 2559024, 2838329, 8798450, 8918259 and 64 more]; ATP1A4 [PMID 2430951, 2477373, 2559024, 2838329, 8798450, 8918259 and 64 more]; ATP1B1 [PMID 2430951, 2477373, 2559024, 2838329, 8798450, 8918259 and 64 more]; ATP1B2 [PMID 2430951, 2477373, 2559024, 2838329, 8798450, 8918259 and 64 more]; ATP1B3 [PMID 2430951, 2477373, 2559024, 2838329, 8798450, 8918259 and 64 more]; FXYD2 [PMID 2430951, 2477373, 2559024, 2838329, 8798450, 8918259 and 64 more]; NKAIN1; NKAIN2; NKAIN3; NKAIN4.
KCNA7 catalyses a step that precedes the step catalysed by ATP1A1 [PMID 2430951, 2477373, 2559024, 2838329, 8798450, 8918259 and 64 more]; ATP1A2 [PMID 2430951, 2477373, 2559024, 2838329, 8798450, 8918259 and 64 more]; ATP1A3 [PMID 2430951, 2477373, 2559024, 2838329, 8798450, 8918259 and 64 more]; ATP1A4 [PMID 2430951, 2477373, 2559024, 2838329, 8798450, 8918259 and 64 more]; ATP1B1 [PMID 2430951, 2477373, 2559024, 2838329, 8798450, 8918259 and 64 more]; ATP1B2 [PMID 2430951, 2477373, 2559024, 2838329, 8798450, 8918259 and 64 more]; ATP1B3 [PMID 2430951, 2477373, 2559024, 2838329, 8798450, 8918259 and 64 more]; FXYD2 [PMID 2430951, 2477373, 2559024, 2838329, 8798450, 8918259 and 64 more]; NKAIN1; NKAIN2; NKAIN3; NKAIN4.
KCNA7 controls transport of the chemical potassium(1+) [PMID 9023774, 9230439, 9452476, 9831708, 10025409, 10219239 and 51 more].